Caption: Free energy profile (at 250 °C and 10 hPa) for the first half of the decomposition pathway. Here, 1 loses a triazene ligand (after TS-2), and one ligand decomposes into an imido ligand (TS-5). TS-3 has the largest free energy (211 kJmol–1) for the displayed part of the decomposition pathway. The overall largest free energy barrier is found at TS-8 (214 kJmol–1): the analogous step to TS-3 but for the last ligand. At 250 °C and 10 hPa, the adduct structures I-2A separate spontaneously (i.e., the process is barrierless and has a negative free energy difference) and is therefore not included.
Paper: Synthesis and Thermal Study of Hexacoordinated Aluminum(III) Triazenides for Use in Atomic Layer Deposition. Rouzbeh Samii, et al. Inorg Chem. 2021 Apr 5;60(7):4578-4587. PMC8041287, Figure 5
Pathway figure: Free energy profile (at 250 °C and 10 hPa) for the first half of the decomposition pathway
